MNXR160743: Phosphatidyl inositol N-acetylglucosaminyl transferase(plasmodium,C18:0,C18:1)

Reaction: N-Acetyl-D-glucosaminyl phosphatidyl inositol(plasmodium,C18:0,C18:1) + UDP = Phosphatidyl inositol(plasmodium,C18:0,C18:1) + UDP-N-acetyl-alpha-D-glucosamine
Not balanced or not checked.
Compounds:
- N-Acetyl-D-glucosaminyl phosphatidyl inositol(plasmodium,C18:0,C18:1) (MNXM1092511; biggM:acgpail_pf_18_0_18_1)
- UDP (MNXM1102128; chebi:58223), C9H11N2O12P2, charge -3, SMILES O=C1C=CN([C@@H]2O[C@H](COP(=O)([O-])OP(=O)([O-])[O-])[C@@H](O)[C@H]2O)C(=O)N1
- Phosphatidyl inositol(plasmodium,C18:0,C18:1) (MNXM1093686; biggM:pail_pf_18_0_18_1)
- UDP-N-acetyl-alpha-D-glucosamine (MNXM1104529; chebi:57705), C17H25N3O17P2, charge -2, SMILES CC(=O)N[C@H]1[C@@H](OP(=O)([O-])OP(=O)([O-])OC[C@H]2O[C@@H](N3C=CC(=O)NC3=O)[C@H](O)[C@@H]2O)O[C@H](CO)[C@@H](O)[C@@H]1O

The same reaction in each source database:
- BiGG PIACGT_18_0_18_1 (Phosphatidyl inositol N-acetylglucosaminyl transferase(plasmodium,C18:0,C18:1)): H+ + UDP C9H11N2O12P2 + N-Acetyl-D-glucosaminyl phosphatidyl inositol(plasmodium,C18:0,C18:1) = UDP-N-acetyl-D-glucosamine + Phosphatidyl inositol(plasmodium,C18:0,C18:1)
